chondrolectin
KEGG ortholog K10078
Symbol: CHODL

Genes in model organisms:
- Homo sapiens (human): CHODL
- Rattus norvegicus (rat): Chodl
